One subsystem of iCBG21FR (BioModels MODEL2102050001), a genome-scale metabolic model of Corynebacterium glutamicum ATCC 13032: 14 reactions and 19 genes.

1. Acetylornithine transaminase, EC 2.6.1.11
   2-Oxoglutarate + N2-Acetyl-L-ornithine <-> L-Glutamate + N-Acetyl-L-glutamate 5-semialdehyde  (cytosol)
   Genes: lcl_NC_006958_1_prot_WP_011014334_1_1358 or lcl_NC_006958_1_prot_WP_011015122_1_2318

2. Succinyldiaminopimelate transaminase, EC 2.6.1.17
   N-Succinyl-LL-2,6-diaminoheptanedioate + 2-Oxoglutarate <-> L-Glutamate + N-Succinyl-2-L-amino-6-oxoheptanedioate  (cytosol)
   Genes: lcl_NC_006958_1_prot_WP_011013907_1_791 or lcl_NC_006958_1_prot_WP_011014123_1_1070

3. Aspartate-semialdehyde dehydrogenase, EC 1.2.1.11
   L-Aspartate 4-semialdehyde + Phosphate + NADP+ <-> 4-Phospho-L-aspartate + H+ + NADPH  (cytosol)
   Genes: lcl_NC_006958_1_prot_WP_011013506_1_251

4. Aspartate kinase, EC 2.7.2.4
   ATP + L-Aspartate <-> 4-Phospho-L-aspartate + ADP  (cytosol)
   Genes: lcl_NC_006958_1_prot_WP_003855724_1_250

5. Dihydrodipicolinate synthase
   Pyruvate + L-Aspartate 4-semialdehyde -> H+ + 2,3-Dihydrodipicolinate + 2 H2O  (cytosol)
   Genes: lcl_NC_006958_1_prot_WP_011014792_1_1869 or lcl_NC_006958_1_prot_WP_011015276_1_2524

6. Dihydrodipicolinate reductase (NADPH), EC 1.3.1.26
   H+ + 2,3-Dihydrodipicolinate + NADPH -> 2,3,4,5-Tetrahydrodipicolinate + NADP+  (cytosol)
   Genes: lcl_NC_006958_1_prot_WP_011014794_1_1871

7. Tetrahydrodipicolinate succinylase, EC 2.3.1.117
   2,3,4,5-Tetrahydrodipicolinate + H2O + Succinyl-CoA -> N-Succinyl-2-L-amino-6-oxoheptanedioate + CoA  (cytosol)
   Genes: lcl_NC_006958_1_prot_WP_003863790_1_1073

8. HSDx
   NADH + L-Aspartate 4-semialdehyde + H+ -> L-Homoserine + NAD+  (cytosol)
   Genes: lcl_NC_006958_1_prot_WP_003854900_1_1147

9. Homoserine dehydrogenase (NADPH), EC 1.1.1.3
   L-Aspartate 4-semialdehyde + NADPH + H+ -> L-Homoserine + NADP+  (cytosol)
   Genes: lcl_NC_006958_1_prot_WP_003854900_1_1147

10. Succinyl-diaminopimelate desuccinylase, EC 3.5.1.18
   N-Succinyl-LL-2,6-diaminoheptanedioate + H2O -> LL-2,6-Diaminoheptanedioate + Succinate  (cytosol)
   Genes: lcl_NC_006958_1_prot_WP_011014127_1_1076 or lcl_NC_006958_1_prot_WP_011015415_1_2701

11. Diaminopimelate epimerase, EC 5.1.1.7
   LL-2,6-Diaminoheptanedioate <-> Meso-2,6-Diaminoheptanedioate  (cytosol)
   Genes: lcl_NC_006958_1_prot_WP_011014772_1_1842

12. Diaminopimelate decarboxylase, EC 4.1.1.20
   Meso-2,6-Diaminoheptanedioate + H+ -> L-Lysine + CO2  (cytosol)
   Genes: lcl_NC_006958_1_prot_WP_011014180_1_1145 or lcl_NC_006958_1_prot_WP_011265883_1_2027

13. UDP-N-acetylmuramoyl-L-alanyl-D-glutamyl-meso-2,6-diaminopimelate synthetase, EC 6.3.2.13
   ATP + UDP-N-acetylmuramoyl-L-alanyl-D-glutamate + Meso-2,6-Diaminoheptanedioate -> UDP-N-acetylmuramoyl-L-alanyl-D-gamma-glutamyl-meso-2,6-diaminopimelate + Phosphate + H+ + ADP  (cytosol)
   Genes: lcl_NC_006958_1_prot_WP_003856539_1_2056 or lcl_NC_006958_1_prot_WP_011013502_1_246

14. UDP-N-acetylmuramoyl-L-alanyl-D-glutamyl-meso-2,6-diaminopimeloyl-D-alanyl-D-alanine synthetase, EC 6.3.2.10
   ATP + D-Alanyl-D-alanine + UDP-N-acetylmuramoyl-L-alanyl-D-gamma-glutamyl-meso-2,6-diaminopimelate -> H+ + ADP + Phosphate + UDP-N-acetylmuramoyl-L-alanyl-D-glutamyl-meso-2,6-diaminopimeloyl-D-alanyl-D-alanine  (cytosol)
   Genes: lcl_NC_006958_1_prot_WP_011014925_1_2055

Subsystem: G cgb00300